Pathway figure: B-Raf Status of Tumor Cells May Be a Significant Determinant of Both Antitumor and Anti-Angiogenic Effects of Pazopanib in Xenograft Tumor Models
Paper: The B-Raf Status of Tumor Cells May Be a Significant Determinant of Both Antitumor and Anti-Angiogenic Effects of Pazopanib in Xenograft Tumor Models. Brunilde Gril, et al. PLoS One. 2011;6(10):e25625. PMC3187787, F6

Caption: The standard receptor tyrosine kinase activation of the ERK pathway is shown. Pazopanib sensitive alterations, including HER2 overexpression and B-Raf exon 11 mutations, are shown on the right in red. Insensitive alterations are shown on the left in blue. Tumor cell lines featuring each alteration are named.
